L-threo-tetrahydrobiopterin:NADP+ oxidoreductase
KEGG reaction R09990

Equation:
L-threo-Tetrahydrobiopterin + 2 NADP+ <=> 6-Pyruvoyltetrahydropterin + 2 NADPH + 2 H+

Compounds:
* NADPH (C00005, C21H30N7O17P3)
* NADP+ (C00006, C21H29N7O17P3)
* H+ (C00080, H)
* 6-Pyruvoyltetrahydropterin (C03684, C9H11N5O3)
* L-threo-Tetrahydrobiopterin (C20264, C9H15N5O3)

Substrate-product pairs:
* NADPH / NADP+ (RC00001)
* 6-Pyruvoyltetrahydropterin / L-threo-Tetrahydrobiopterin (RC02162)

Pathways:
* Folate biosynthesis (map00790)
* Metabolic pathways (map01100)
* Biosynthesis of cofactors (map01240)

Modules:
* L-threo-Tetrahydrobiopterin biosynthesis, GTP => L-threo-BH4 (M00843)

Enzymes:
* sepiapterin reductase (L-threo-7,8-dihydrobiopterin-forming) (EC 1.1.1.325)

Orthologs:
* sepiapterin reductase (spr1, K17745)

Cross-references:
* RHEA: 32626
